MNXR118862: heme oxygenase (staphylobilin-producing)

Reaction: beta-staphylobilin + formaldehyde + Fe(2+) + 5 Acceptor + 4 H2O = heme b + 5 a reduced two electron carrier + 4 O2
Not balanced or not checked.
Compounds:
- beta-staphylobilin (MNXM1100785; metacycM:CPD-15535), C33H32N4O7, charge -2, SMILES C=CC1=C(/C=C2/NC(=O)C(C=C)=C2C)NC(C(=O)C2=C(C)C(CCC(=O)[O-])=C(/C=C3/NC(=O)C(C)=C3CCC(=O)[O-])N2)=C1C
- formaldehyde (MNXM1364673; chebi:16842), CH2O, charge 0, SMILES [H]C([H])=O
- Fe(2+) (MNXM1370983; chebi:29033), Fe, charge 2, SMILES [Fe+2]
- Acceptor (MNXM8975; keggC:C00028)
- H2O (WATER; mnx:WATER), H2O, charge 0, SMILES [H]O[H]
- heme b (MNXM249; chebi:60344), C34H30FeN4O4, charge -2, SMILES C=CC1=C(C)C2=CC3=C(C=C)C(C)=C4C=C5C(C)=C(CCC(=O)[O-])C6=[N+]5[Fe-2]5(N7C(=CC1=[N+]25)C(C)=C(CCC(=O)[O-])C7=C6)N43
- a reduced two electron carrier (MNXM36; metacycM:Donor-H2), H4*, charge 0, SMILES [H][*]([H])([H])[H]
- O2 (MNXM735438; chebi:15379), O2, charge 0, SMILES O=O
EC numbers: 1.14.99.48 (heme oxygenase (staphylobilin-producing))

The same reaction in each source database:
- MetaCyc RXN-14697: protoheme + 5 a reduced two electron carrier + 4 dioxygen + 2 H+ => beta-staphylobilin + Fe2+ + formaldehyde + 5 an oxidized electron carrier + 4 H2O
